Curated chemical-gene interactions, Comparative Toxicogenomics Database
Organism: Homo sapiens

The compound results in decreased activity of protein:
- SLCO1B3 (PMID 38761881)

Compound: akebia saponin D (MeSH C534004)
